Compound: Guanosine 3'-phosphate
KEGG compound C06193
Also called: 3'-GMP; 3'-Guanylic acid; Guo-3'-P; Gp

Properties
  Formula: C10H14N5O8P
  Exact mass: 363.0580
  Mol weight: 363.22

Reactions
  Guanosine 3'-phosphate + H2O <=> Guanosine + Orthophosphate (R02148, EC 3.1.3.6)
  2',3'-Cyclic GMP + H2O <=> Guanosine 3'-phosphate (R05135, EC 3.1.4.16)

Pathways
  Purine metabolism (map00230)
  Metabolic pathways (map01100)

Cross-references
  CAS: 117-68-0
  PubChem: 8443
  ChEBI: 28072
  PDB-CCD: 3GP[PDBj]
  J-GLOBAL: J10.077C
